AKR1B15 (Aldo-keto reductase family 1 member B15, C9JRZ8, 1), Homo sapiens

Lipid metabolism enzyme curated in SwissLipids (SLP:000001307). Curated reactions: 10.

1. estrone + NADPH + H(+) => 17beta-estradiol + NADP(+) (RHEA:24618)
2. androst-4-ene-3,17-dione + NADPH + H(+) => testosterone + NADP(+) (RHEA:14983)
3. androsterone + NADPH + H+ => 5alpha-androstane-3alpha,17beta-diol + NADP+ (RHEA:42157)
4. H+ + 3beta-hydroxyandrost-5-en-17-one + NADPH => androst-5-en-3beta,17beta-diol + NADP+ (RHEA:46629)
5. 17beta-estradiol + NADP+ => estrone + H+ + NADPH (RHEA:24617)
6. 5alpha-androstane-3alpha,17beta-diol + NADP(+) => androsterone + NADPH + H(+) (RHEA:42158)
7. NADP+ + testosterone => NADPH + H+ + androstenedione (RHEA:14982)
8. 17beta-hydroxy-5alpha-androstan-3-one + NADP+ => NADPH + H+ + 5alpha-androstane-3,17-dione (RHEA:42121)
9. all-trans-retinal + NADPH + H(+) => all-trans-retinol + NADP(+) (RHEA:25035)
10. 9-cis-retinal + NADPH + H(+) => 9-cis-retinol + NADP(+) (RHEA:54918)